Reaction: alpha-Kdo-(2->4)-alpha-Kdo-(2->6)-lipid IVA (E. coli) + Hexadecenoyl-ACP = KDO(2)-lipid IV(A) with palmitoleoyl + ACP
Not balanced or not checked.

The same reaction in each source database:
- ModelSEED: 3 H+ + kdo2-lipid iva + Hexadecenoyl-ACP = ACP + KDO(2)-lipid IV(A) with palmitoleoyl

Names: Endotoxin Synthesis (palmitoleoyl ACP); EDTXS3

Source identifiers: ModelSEED rxn08417
MetaNetX MNXR135793
